MEMP
Organism: Homo sapiens
Source: CellTypist, cell subtype

Members (9):
ANKRD34B, CTAG2, FCRL4, FMO2, GATA1, GATA2, ITGA2B, SOX17, TRBV10-2